Pathway figure: Nrf2 in the metabolism of rapidly proliferating cells
Paper: The emerging role of Nrf2 in mitochondrial function. Albena T. Dinkova-Kostova, et al. Free Radic Biol Med. 2015 Nov;88(Pt B):179-188. PMC4726722, F2
Candidate Homo sapiens genes, from OCR of the figure and alias matching: IDH1, G6PD, PGD, TKT, TALDO1, PPAT, MTHFD2, ME1

Caption: The role of Nrf2 in the metabolism of rapidly proliferating cells. Nrf2 is a positive regulator of genes encoding enzymes in both the oxidative arm [i.e., glucose-6-phosphate dehydrogenase (G6PD) and 6-phosphogluconate dehydrogenase (PGD)] and the nonoxidative arm [i.e., transaldolase 1 (TALDO1) and transketolase (TKT)] of the pentose phosphate pathway. G6PD and PGD generate NADPH. Nrf2 also regulates the gene expression of the other two NADPH-generating enzymes, malic enzyme 1 (ME1) and isocitrate dehydrogenase 1 (IDH1). The gene expression of phosphoribosyl pyrophosphate amidotransferase (PPAT), which catalyzes the entry into the de novo purine biosynthetic pathway, is also positively regulated by Nrf2, as is the expression of methylenetetrahydrofolate dehydrogenase 2 (MTHFD2), a mitochondrial enzyme with a critical role in providing one-carbon units for de novo purine biosynthesis. Pyruvate kinase (PK) is negatively regulated by Nrf2 and is expected to favor the buildup of glycolytic intermediates and, together with G6PD, metabolite channeling through the pentose phosphate pathway and the synthesis of nucleic acids, amino acids, and phospholipids. Nrf2 negatively regulates the gene expression of ATP-citrate lyase (CL), which may increase the availability of citrate for mitochondrial utilization or (through isocitrate) for IDH1. Red and blue indicate positive and negative regulation, respectively. The mitochondrion is shown in gray. Metabolite abbreviations: G-6-P, glucose 6-phosphate; F-6-P, fructose 6-phosphate; F-1,6-BP, fructose 1,6-bisphosphate; GA-3-P, glyceraldehyde 3-phosphate; 3-PG, 3-phosphoglycerate; PEP, phosphoenolpyruvate; 6-P-Gl, 6-phosphogluconolactone; 6-PG, 6-phosphogluconate; R-5-P, ribulose 5-phosphate; PRPP, 5-phosphoribosyl-α-1-pyrophosphate; THF, tetrahydrofolate; IMP, inosine monophosphate; AMP, adenosine monophosphate; GMP, guanosine monophosphate.
